Organism: Lactobacillus casei ATCC 334
Source: RegPrecise 3
Regulator type: RNA regulatory element
Size: 1 genes in 1 operons
Method: comparative genomics reconstruction; positions are relative to the first gene's start codon

Regulated operons:
Operon thrS
  Element: GAAGCTATCGAAGAC... at -262 (score 59.7)
  thrS (LSEI_1703): Threonyl-tRNA synthetase (EC 6.1.1.3)

Regulon: T-box(Thr) regulon
Biological process: Amino acid metabolism
Effector: Thr-tRNA
Regulator family: RF00230
Regulog: T-box(Thr) - Lactobacillaceae
